Organism: Homo sapiens
Source: HTRIdb
Content: experimentally verified transcription factor binding to human genes, grouped by technique and paper

Chromatin Immunoprecipitation, PMID 15024015 (1):
MAOB

Chromatin Immunoprecipitation, PMID 15774581 (1):
INS

Chromatin Immunoprecipitation, PMID 19843526 (1):
PDX1

Transcription factor: KLF11 (KLF transcription factor 11)
